Pathway figure: Blockade of KCNN4 by Clt accelerates wound healing at least in part by transactivation of the PI3K pathway
Paper: K+ Channel Inhibition Differentially Regulates Migration of Intestinal Epithelial Cells in Inflamed vs. Non-Inflamed Conditions in a PI3K/Akt-Mediated Manner. Sebastian Zundler, et al. PLoS One. 2016;11(1):e0147736. PMC4732808, Fig 9
Possible Homo sapiens genes, matched automatically to the figure's text: CIT, EGF, KCNN4, EGFR

Caption: A: Blockade of KCNN4 by Clt (red X) accelerates wound healing at least in part by transactivation of the PI3K pathway (red arrows). Additional EGF (blue) meets activated downstream signaling and exerts no additional effect (blue arrows). B: IFN-γ preincubation uncouples the postulated transactivation of PI3K signaling by KCNN4 inhibition (orange line) leading to reduced migration upon KCNN4 blockade by Clt (red X). In this constellation EGF (blue) may activate downstream targets and enhance migration (blue arrows).
